ModelSEED biochemistry: compounds

2,3-dihexanoyl-sn-glycerol (cpd40858): formula C15H28O5, charge 0; SMILES CCCCCC(=O)OC[C@@H](CO)OC(=O)CCCCC; InChIKey DRUFTGMQJWWIOL-CYBMUJFWSA-N; synonyms (2R)-3-hydroxypropane-1,2-diyl dihexanoate; 2,3-dicaproin; 2,3-dicaproyl-sn-glycerol; 2,3-hexanoyl-sn-diglyceride; DG 0:0/6:0/6:0; ChEBI 77387; reaction: H2O + trihexanoylglycerol => H+ + Hexanoate + 2,3-dihexanoyl-sn-glycerol (rxn51212)
tridecanoylglycerol (cpd40859): formula C33H62O6, charge 0; SMILES CCCCCCCCCC(=O)OCC(COC(=O)CCCCCCCCC)OC(=O)CCCCCCCCC; InChIKey LADGBHLMCUINGV-UHFFFAOYSA-N; synonyms 1,2,3-Propanol tridecanoate; 1,2,3-tridecanoylglycerol; Capric acid triglyceride; Capric triglyceride; Caprin; Decanoic acid, 1,2,3-propanetriyl ester; Glycerin tridecanoate; Glycerol tricaprate; ChEBI 77388; reaction: H2O + tridecanoylglycerol => H+ + Decanoate + 2,3-didecanoyl-sn-glycerol (rxn51213)
tridodecanoylglycerol (cpd40860): formula C39H74O6, charge 0; SMILES CCCCCCCCCCCC(=O)OCC(COC(=O)CCCCCCCCCCC)OC(=O)CCCCCCCCCCC; InChIKey VMPHSYLJUKZBJJ-UHFFFAOYSA-N; synonyms 1,2,3-tridodecanoylglycerol; 1,2,3-trilauroylglycerol; Dodecanoic acid 1,2,3-propanetriyl ester; Glycerin trilaurate; Glycerol trilaurate; Glyceryl tridodecanoate; Glyceryl trilaurate; Lauric acid triglyceride; ChEBI 77389; reaction: H2O + tridodecanoylglycerol => H+ + ddca + 2,3-didodecanoyl-sn-glycerol (rxn51214)
2,3-didodecanoyl-sn-glycerol (cpd40861): formula C27H52O5, charge 0; SMILES CCCCCCCCCCCC(=O)OC[C@@H](CO)OC(=O)CCCCCCCCCCC; InChIKey OQQOAWVKVDAJOI-RUZDIDTESA-N; synonyms (2R)-3-hydroxypropane-1,2-diyl didodecanoate; 2,3-dilaurin; 2,3-dilauroyl-sn-glycerol; DG 0:0/12:0/12:0; ChEBI 77390; reaction: H2O + tridodecanoylglycerol => H+ + ddca + 2,3-didodecanoyl-sn-glycerol (rxn51214)
tritetradecanoylglycerol (cpd40862): formula C45H86O6, charge 0; SMILES CCCCCCCCCCCCCC(=O)OCC(COC(=O)CCCCCCCCCCCCC)OC(=O)CCCCCCCCCCCCC; InChIKey DUXYWXYOBMKGIN-UHFFFAOYSA-N; synonyms 1,2,3-Propanetriol tritetradecanoate; 1,2,3-trimyristoylglycerol; 1,2,3-tritetradecanoylglycerol; Glycerol trimyristate; Glyceryl trimyristate; Glyceryl tritetradecanoate; Myristic acid triglyceride; Myristic triglyceride; ChEBI 77391; reaction: H2O + tritetradecanoylglycerol => H+ + Myristic acid + 2,3-ditetradecanoyl-sn-glycerol (rxn51215)
2,3-ditetradecanoyl-sn-glycerol (cpd40863): formula C31H60O5, charge 0; SMILES CCCCCCCCCCCCCC(=O)OC[C@@H](CO)OC(=O)CCCCCCCCCCCCC; InChIKey JFBCSFJKETUREV-GDLZYMKVSA-N; synonyms (2R)-3-hydroxypropane-1,2-diyl ditetradecanoate; 2,3-dimyristin; DG 0:0/14:0/14:0; ChEBI 77392; reaction: H2O + tritetradecanoylglycerol => H+ + Myristic acid + 2,3-ditetradecanoyl-sn-glycerol (rxn51215)
2,3-dihexadecanoyl-sn-glycerol (cpd40864): formula C35H68O5, charge 0; SMILES CCCCCCCCCCCCCCCC(=O)OC[C@@H](CO)OC(=O)CCCCCCCCCCCCCCC; InChIKey JEJLGIQLPYYGEE-MGBGTMOVSA-N; synonyms (2R)-3-hydroxypropane-1,2-diyl dihexadecanoate; 2,3-dipalmitin; DG 0:0/16:0/16:0; ChEBI 77394; reaction: H2O + glycerol tripalmitate => H+ + Palmitate + 2,3-dihexadecanoyl-sn-glycerol (rxn51216)
2,3-dioctadecanoyl-sn-glycerol (cpd40865): formula C39H76O5, charge 0; SMILES CCCCCCCCCCCCCCCCCC(=O)OC[C@@H](CO)OC(=O)CCCCCCCCCCCCCCCCC; InChIKey UHUSDOQQWJGJQS-DIPNUNPCSA-N; synonyms (2R)-3-hydroxypropane-1,2-diyl dioctadecanoate; (R)-1,2-Distearin; (R)-1-(Hydroxymethyl)ethane-1,2-diyl distearate; 2,3-distearin; DG 0:0/18:0/18:0; ChEBI 77395; reaction: H2O + trioctadecanoylglycerol => H+ + ocdca + 2,3-dioctadecanoyl-sn-glycerol (rxn51217)
2-amino-2-phenylacetonitrile (cpd40866): formula C8H8N2, charge 0; SMILES N#CC(N)c1ccccc1; InChIKey JTIHSSVKTWPPHI-UHFFFAOYSA-N; synonyms alpha-aminophenylacetonitrile; amino(phenyl)acetonitrile; ChEBI 77398; reaction: NH3 + L-Phenylglycine => 2 H2O + H+ + 2-amino-2-phenylacetonitrile (rxn51247)
2-aminopentanenitrile (cpd40867): formula C5H10N2, charge 0; SMILES CCCC(N)C#N; InChIKey RPMBPYXLPIWSFJ-UHFFFAOYSA-N; synonyms 2-aminovaleronitrile; alpha-aminopentanenitrile; alpha-aminovaleronitrile; ChEBI 77400; reaction: NH3 + L-Norvaline => 2 H2O + H+ + 2-aminopentanenitrile (rxn51248)
(3S)-3-hydroxy-L-lysine (cpd40868): formula C6H15N2O3, charge 1; SMILES [NH3+]CCC[C@H](O)[C@H]([NH3+])C(=O)[O-]; InChIKey YSVMULOOWPBERR-WHFBIAKZSA-O; synonyms (2S,3S)-2,6-diamino-3-hydroxyhexanoic acid(1+); 2,6-diammonio-2,4,5,6-tetradeoxy-L-erythro-hexonate; 2,6-diazaniumyl-2,4,5,6-tetradeoxy-L-erythro-hexonate; ChEBI 77409; reaction: O2 + 2-Oxoglutarate + L-Lysine => CO2 + Succinate + (3S)-3-hydroxy-L-lysine (rxn51240)
(3S)-3-hydroxy-L-ornithine (cpd40869): formula C5H13N2O3, charge 1; SMILES [NH3+]CC[C@H](O)[C@H]([NH3+])C(=O)[O-]; InChIKey UHPDQDWXMXBLRX-IMJSIDKUSA-O; synonyms (2S,3S)-2,5-diamino-3-hydroxypentanoic acid(1+); 2,5-diammonio-2,4,5-trideoxy-L-erythro-pentonate; 2,5-diazaniumyl-2,4,5-trideoxy-L-erythro-pentonate; ChEBI 77411; reaction: O2 + 2-Oxoglutarate + Ornithine => CO2 + Succinate + (3S)-3-hydroxy-L-ornithine (rxn51281)
a monoamide of a dicarboxylate (cpd40871): formula C2H3NO3R, charge 0; SMILES NC(=O)*C(=O)O; ChEBI 77450; reaction: H2O + a monoamide of a dicarboxylate <=> NH3 + Alpha-omega-dicarboxylates (rxn48705)
1-O-(9Z)-octadecenylglycerone 3-phosphate (cpd40872): formula C21H39O6P, charge -2; SMILES CCCCCCCC/C=C\CCCCCCCCOCC(=O)COP(=O)([O-])[O-]; InChIKey DAFQBMXTGZLAQG-KTKRTIGZSA-L; synonyms 1-O-(9Z)-octadecenyl-DHAP(2-); 1-O-(9cis)-octadecenylglycerone 3-phosphate(2-); 3-[(9Z)-octadec-9-en-1-yloxy]-2-oxopropyl phosphate; ChEBI 77465; reaction: Palmitoylglycerone phosphate + (9Z)-octadecen-1-ol <=> H+ + Palmitate + 1-O-(9Z)-octadecenylglycerone 3-phosphate (rxn51225)
1-O-dodecylglycerone 3-phosphate (cpd40873): formula C15H29O6P, charge -2; SMILES CCCCCCCCCCCCOCC(=O)COP(=O)([O-])[O-]; InChIKey IYNMOMWCMFNYJV-UHFFFAOYSA-L; synonyms 1-O-dodecyl-DHAP(2-); 3-(dodecyloxy)-2-oxopropyl phosphate; ChEBI 77466; reaction: Palmitoylglycerone phosphate + 1-Dodecanol <=> H+ + Palmitate + 1-O-dodecylglycerone 3-phosphate (rxn51226)
1-O-tetradecylglycerone 3-phosphate (cpd40874): formula C17H33O6P, charge -2; SMILES CCCCCCCCCCCCCCOCC(=O)COP(=O)([O-])[O-]; InChIKey LDWCSWDPJMQCHY-UHFFFAOYSA-L; synonyms 1-O-tetradecyl-DHAP(2-); 2-oxo-3-(tetradecyloxy)propyl phosphate; ChEBI 77467; reaction: Palmitoylglycerone phosphate + 1-tetradecanol <=> H+ + Palmitate + 1-O-tetradecylglycerone 3-phosphate (rxn51227)
1-O-pentadecylglycerone 3-phosphate (cpd40875): formula C18H35O6P, charge -2; SMILES CCCCCCCCCCCCCCCOCC(=O)COP(=O)([O-])[O-]; InChIKey VWGZQKUCQYRXLX-UHFFFAOYSA-L; synonyms 1-O-pentadecyl-DHAP(2-); 2-oxo-3-(pentadecyloxy)propyl phosphate; ChEBI 77469; reaction: Palmitoylglycerone phosphate + 1-pentadecanol <=> H+ + Palmitate + 1-O-pentadecylglycerone 3-phosphate (rxn51228)
oleuropein (cpd40876): formula C25H32O13, charge 0; SMILES C/C=C1/[C@H](O[C@@H]2O[C@H](CO)[C@@H](O)[C@H](O)[C@H]2O)OC=C(C(=O)OC)[C@H]1CC(=O)OCCc1ccc(O)c(O)c1; InChIKey RFWGABANNQMHMZ-ZCHJGGQASA-N; synonyms 2-(3,4-dihydroxyphenyl)ethyl (2S-(2alpha,3E,4beta))-3-ethylidene-2-(beta-D-glucopyranosyloxy)-3,4-dihydro-5-(methoxycarbonyl)-2H-pyran-4-acetate; [2S-(2alpha,3E,4beta)]-3-ethylidene-2-(beta-D-glucopyranosyloxy)-3,4-dihydro-5-(methoxycarbonyl)-2H-pyran-4-acetic acid 2-(3,4-dihydroxyphenyl)ethyl ester; methyl (2S,3E,4S)-4-{2-[2-(3,4-dihydroxyphenyl)ethoxy]-2-oxoethyl}-3-ethylidene-2-(beta-D-glucopyranosyloxy)-3,4-dihydro-2H-pyran-5-carboxylate; ChEBI 7747; reaction: H2O + oleuropein => D-Glucose + oleuropein aglycone (rxn53958)
heptadecan-1-ol (cpd40877): formula C17H36O, charge 0; SMILES CCCCCCCCCCCCCCCCCO; InChIKey GOQYKNQRPGWPLP-UHFFFAOYSA-N; synonyms 1-Hydroxyheptadecane; 1-heptadecanol; Heptadecanol; Heptadecyl alcohol; n-Heptadecanol; ChEBI 77470; reaction: Palmitoylglycerone phosphate + heptadecan-1-ol <=> H+ + Palmitate + 1-O-heptadecylglycerone 3-phosphate (rxn51229)
1-O-heptadecylglycerone 3-phosphate (cpd40878): formula C20H39O6P, charge -2; SMILES CCCCCCCCCCCCCCCCCOCC(=O)COP(=O)([O-])[O-]; InChIKey RSIYSAVOBAUEIJ-UHFFFAOYSA-L; synonyms 1-O-heptadecyl-DHAP(2-); 3-(heptadecyloxy)-2-oxopropyl phosphate; ChEBI 77471; reaction: Palmitoylglycerone phosphate + heptadecan-1-ol <=> H+ + Palmitate + 1-O-heptadecylglycerone 3-phosphate (rxn51229)
1-O-octadecylglycerone 3-phosphate (cpd40879): formula C21H41O6P, charge -2; SMILES CCCCCCCCCCCCCCCCCCOCC(=O)COP(=O)([O-])[O-]; InChIKey DSLZSTBYLRGPIK-UHFFFAOYSA-L; synonyms 1-O-octadecyl-DHAP(2-); 3-(octadecyloxy)-2-oxopropyl phosphate; ChEBI 77472; reaction: Palmitoylglycerone phosphate + 1-octadecanol <=> H+ + Palmitate + 1-O-octadecylglycerone 3-phosphate (rxn51230)
1-O-(9Z,12Z)-octadecadienylglycerone 3-phosphate (cpd40880): formula C21H37O6P, charge -2; SMILES CCCCC/C=C\C/C=C\CCCCCCCCOCC(=O)COP(=O)([O-])[O-]; InChIKey WIKTZNNDPBWNFJ-HZJYTTRNSA-L; synonyms 1-(9cis,12cis)-octadecadienylglycerone 3-phosphate(2-); 1-O-(9Z,12Z)-octadecadienyl-DHAP(2-); 3-[(9Z,12Z)-octadeca-9,12-dien-1-yloxy]-2-oxopropyl phosphate; ChEBI 77473; reaction: Palmitoylglycerone phosphate + (9Z,12Z)-octadecadien-1-ol <=> H+ + Palmitate + 1-O-(9Z,12Z)-octadecadienylglycerone 3-phosphate (rxn51231)
(9Z,12Z,15Z)-octadecatrien-1-ol (cpd40881): formula C18H32O, charge 0; SMILES CC/C=C\C/C=C\C/C=C\CCCCCCCCO; InChIKey IKYKEVDKGZYRMQ-PDBXOOCHSA-N; synonyms (9Z,12Z,15Z)-1-octadecatrienol; (9Z,12Z,15Z)-9,12,15-Octadecatrien-1-ol; (9Z,12Z,15Z)-octadeca-9,12,15-trien-1-ol; (9Z,12Z,15Z)-octadecatrienyl alcohol; Linolenyl alcohol; ChEBI 77474; reaction: Palmitoylglycerone phosphate + (9Z,12Z,15Z)-octadecatrien-1-ol <=> H+ + Palmitate + 1-O-(9Z,12Z,15Z)-octadecatrienylglycerone 3-phosphate (rxn51232)
1-O-(9Z,12Z,15Z)-octadecatrienylglycerone 3-phosphate (cpd40882): formula C21H35O6P, charge -2; SMILES CC/C=C\C/C=C\C/C=C\CCCCCCCCOCC(=O)COP(=O)([O-])[O-]; InChIKey XPPNSIXWMCDITM-PDBXOOCHSA-L; synonyms 1-(9cis,12cis,15cis)-octadecatrienylglycerone 3-phosphate(2-); 1-O-(9Z,12Z,15Z)-octadecatrienyl-DHAP(2-); 3-[(9Z,12Z,15Z)-octadeca-9,12,15-trien-1-yloxy]-2-oxopropyl phosphate; ChEBI 77475; reaction: Palmitoylglycerone phosphate + (9Z,12Z,15Z)-octadecatrien-1-ol <=> H+ + Palmitate + 1-O-(9Z,12Z,15Z)-octadecatrienylglycerone 3-phosphate (rxn51232)
1-(9Z,12Z)-octadecadienoylglycerone 3-phosphate (cpd40883): formula C21H35O7P, charge -2; SMILES CCCCC/C=C\C/C=C\CCCCCCCC(=O)OCC(=O)COP(=O)([O-])[O-]; InChIKey AHOBMSZBVSJMAH-HZJYTTRNSA-L; synonyms 1-(9Z,12Z)-octadecadienoyl-DHAP(2-); 1-(9Z,12Z)-octadecadienoylglycerone 3-phosphate(2-); 3-[(9Z,12Z)-octadeca-9,12-dienoyloxy]-2-oxopropyl phosphate; ChEBI 77493; reaction: Palmitoylglycerone phosphate + Linoleate <=> Palmitate + 1-(9Z,12Z)-octadecadienoylglycerone 3-phosphate (rxn51242)
1-(5Z,8Z,11Z,14Z-eicosatetraenoyl)-glycerone 3-phosphate (cpd40884): formula C23H35O7P, charge -2; SMILES CCCCC/C=C\C/C=C\C/C=C\C/C=C\CCCC(=O)OCC(=O)COP(=O)([O-])[O-]; InChIKey CVBWKWVHFOVIMT-DOFZRALJSA-L; synonyms 1-(5Z,8Z,11Z,14Z)-icosatetraenoylglycerone 3-phosphate(2-); 1-arachidonoyl-DHAP(2-); 3-[(5Z,8Z,11Z,14Z)-icosa-5,8,11,14-tetraenoyloxy]-2-oxopropyl phosphate; ChEBI 77494; reaction: Arachidonate + Palmitoylglycerone phosphate <=> Palmitate + 1-(5Z,8Z,11Z,14Z-eicosatetraenoyl)-glycerone 3-phosphate (rxn51243)
norajmaline (cpd40894): formula C19H24N2O2, charge 0; SMILES CC[C@H]1[C@@H]2C[C@H]3[C@@H]4Nc5ccccc5[C@]45CC([C@H]2[C@H]5O)N3[C@@H]1O; InChIKey HIOAYNMZFIHQNS-WGSNPMNHSA-N; synonyms (2beta,7beta,17R,20beta,21alpha)-17,21-dihydroxy-2,7,19,20-tetrahydro-7,17-cyclosarpagan-4-ium; ChEBI 77618; reaction: H2O + 17-O-Acetylnorajmaline <=> Acetate + H+ + norajmaline (rxn49574)
1,3-dihexadecanoylglycerol (cpd40895): formula C35H68O5, charge 0; SMILES CCCCCCCCCCCCCCCC(=O)OCC(O)COC(=O)CCCCCCCCCCCCCCC; InChIKey GFAZGHREJPXDMH-UHFFFAOYSA-N; synonyms 1,3-di(hexadecanoyloxy)-2-propanol; 1,3-dipalmitin; 2-Hydroxypropane-1,3-diyl dipalmitate; 2-hydroxypropane-1,3-diyl dihexadecanoate; DAG(16:0/0:0/16:0); DAG(32:0); DG(16:0/0:0/16:0); DG(32:0); ChEBI 77619; reaction: H2O + 1,3-dihexadecanoyl-2-(9Z-octadecenoyl)glycerol => H+ + Oleate + 1,3-dihexadecanoylglycerol (rxn51290)